Regulon: IolR regulon
Organism: Rhodococcus erythropolis PR4
Source: RegPrecise 3
Regulator type: Transcription factor
Size: 10 genes in 3 operons
Method: comparative genomics reconstruction; positions are relative to the first gene's start codon
Biological process: Inositol utilization
Regulator family: GntR/Others
Regulator locus tag: RER_20220
Regulog: IolR - Nocardiaceae

Regulated operons:
- iolC-iolJ-iolB-iolD. Sites: ATAATGTCCAGACAAACT at -107 (score 5.2); AGTCAGTCTTGACAAGCA at -8 (score 3.5). Genes: iolC (RER_20210): 5-keto-2-deoxygluconokinase (EC 2.7.1.92); iolJ (RER_20200): 5-keto-2-deoxy-D-gluconate-6 phosphate aldolase (EC 4.1.2.29); iolB (RER_20190): 5-deoxy-glucuronate isomerase (EC 5.3.1.-); iolD (RER_20180): Epi-inositol hydrolase (EC 3.7.1.-).
- iolR-iolG3-iolP. Sites: TGCTTGTCAAGACTGACT at -134 (score 3.5); AGTTTGTCTGGACATTAT at -35 (score 5.2). Genes: iolR (RER_20220): Inositol utilization transcriptional regulator, GntR family; iolG3 (RER_20230): Myo-inositol 2-dehydrogenase (EC 1.1.1.18); iolP (RER_20240): major facilitator family sugar permease.
- iolTA-iolTB-iolTC. Site: CTAATGTCAGAACAAACT at -112 (score 5). Genes: iolTA (RER_20340): Inositol ABC transport system sugar-binding protein; iolTB (RER_20350): Inositol ABC transport system permease protein; iolTC (RER_20360): Inositol ABC transport system ATP-binding protein.
